Organism: Homo sapiens
Source: CollecTRI2
Regulator class: candidate transcription cofactor
Content: signed links from curated resources and from text mining of abstracts (ExTRI2); counts in brackets are statements of an increase or a decrease

Activated targets (7):
- BCL2 (BCL2 apoptosis regulator): ExTRI2; PMID 34408811, 25597412
- SKP2 (S-phase kinase associated protein 2): ExTRI2; PMID 27677741
- TIMP1 (TIMP metallopeptidase inhibitor 1): ExTRI2; PMID 34408811
- VEGFA (vascular endothelial growth factor A): ExTRI2; PMID 34408811
- CD274 (CD274 molecule): ExTRI2 (4 up, 0 down); PMID 36405738, 25597412, 32960462
- STAT3 (signal transducer and activator of transcription 3): ExTRI2 (3 up, 0 down); PMID 34408811, 32960462, 20930946
- MAP2K7 (mitogen-activated protein kinase kinase 7): ExTRI2; PMID 20930946

Repressed targets (5):
- CDKN1B (cyclin dependent kinase inhibitor 1B): ExTRI2 (1 up, 9 down); PMID 17464290, 22624029, 29074502, 22898779, 20197382, 16188652, 28365778, 16399589 and 1 more
- DCTN6 (dynactin subunit 6): ExTRI2 (1 up, 1 down); PMID 17464290, 20197382, 17303695
- IFI27 (interferon alpha inducible protein 27): ExTRI2; PMID 27181203
- CDKN1A (cyclin dependent kinase inhibitor 1A): ExTRI2; PMID 12730199, 26156395
- CASP3 (caspase 3): ExTRI2; PMID 36819558

Targets with no sign in the literature, given a positive sign by the database's default rules (3):
- CCND1 (cyclin D1): ExTRI2; PMID 25597412
- CDK2 (cyclin dependent kinase 2): ExTRI2; PMID 22898779
- MYC (MYC proto-oncogene, bHLH transcription factor): ExTRI2; PMID 25597412

Regulator: CKS1B (CDC28 protein kinase regulatory subunit 1B)
